Organism: Bacillus subtilis subsp. subtilis str. 168
Source: Abasy Atlas
Method: natural decomposition of the regulatory network into locally independent modules

Genes:
- abh: transition state regulator Abh
- ctaB2
- ctaC: cytochrome c oxidase subunit 2
- ctaD: cytochrome c oxidase subunit 1
- ctaE: cytochrome c oxidase subunit 3
- ctaF: cytochrome c oxidase subunit 4B
- ctaG: cytochrome c oxidase assembly factor CtaG
- cwlS: D-gamma-glutamyl-meso-diaminopimelic acid endopeptidase CwlS
- ddl: D-alanine--D-alanine ligase
- lytF: peptidoglycan endopeptidase LytF
- murF: UDP-N-acetylmuramoyl-tripeptide--D-alanyl-D- alanine ligase
- pbpX: penicillin-binding protein PbpX
- pnbA: para-nitrobenzyl esterase
- rsiV: anti-sigma-V factor RsiV
- sigV: RNA polymerase sigma factor SigV
- slrR: HTH-type transcriptional regulator SlrR
- spoIIB: stage II sporulation protein B
- ycgQ: hypothetical protein
- ycgR: hypothetical protein
- yebC: hypothetical protein
- yflA: transporter
- ylaE: hypothetical protein
- yqjL: hypothetical protein
- yrhK: hypothetical protein
- yrhL
- ywoF: hypothetical protein

Regulatory module: Module M25.1: electron transport chain
Enriched processes: electron transport chain (GO:0022900, q = 5.6e-04); cell wall organization (GO:0071555, q = 9.6e-03)
